# Acetyl-CoA acetyltransferase, mitochondrial (ACAT1, UniProt P24752)

Organism: Homo sapiens
EC: 2.3.1.9
Copies in the complex: 4

## Function
Plays a major role in ketone body metabolism.

## Reactions catalysed
2 Acetyl-CoA <=> Acetoacetyl-CoA + Coenzyme A